MNXR114180: 3'-phospho-5'-adenylyl sulfate:[dermatan]-4-O-sulfo-N-acetyl-D-galactosamine 6-O-sulfotransferase

Reaction: adenosine 3',5'-bisphosphate + Dermatan 4,6-sulfate = 3'-phosphoadenylyl sulfate + Dermatan 4-sulfate
Mass and charge balanced.
Compounds:
- adenosine 3',5'-bisphosphate (MNXM1103458; chebi:58343), C10H11N5O10P2, charge -4, SMILES NC1=NC=NC2=C1N=CN2[C@@H]1O[C@H](COP(=O)([O-])[O-])[C@@H](OP(=O)([O-])[O-])[C@H]1O
- Dermatan 4,6-sulfate (MNXM149023; keggC:C20909), C14H21NO17S2*2, charge 0, SMILES [*]O[C@@H]1O[C@H](COS(=O)(=O)O)[C@H](OS(=O)(=O)O)[C@H](O[C@@H]2O[C@@H](C(=O)O)[C@@H]([*])[C@H](O)[C@H]2O)[C@H]1NC(C)=O
- 3'-phosphoadenylyl sulfate (MNXM1104555; chebi:58339), C10H11N5O13P2S, charge -4, SMILES NC1=NC=NC2=C1N=CN2[C@@H]1O[C@H](COP(=O)([O-])OS(=O)(=O)[O-])[C@@H](OP(=O)([O-])[O-])[C@H]1O
- Dermatan 4-sulfate (MNXM147464; keggC:C20908), C14H21NO14S*2, charge 0, SMILES [*]O[C@@H]1O[C@H](CO)[C@H](OS(=O)(=O)O)[C@H](O[C@@H]2O[C@@H](C(=O)O)[C@@H]([*])[C@H](O)[C@H]2O)[C@H]1NC(C)=O
EC numbers: 2.8.2.33 (N-acetylgalactosamine 4-sulfate 6-O-sulfotransferase)

The same reaction in each source database:
- KEGG R10868 (3'-phospho-5'-adenylyl sulfate:[dermatan]-4-O-sulfo-N-acetyl-D-galactosamine 6-O-sulfotransferase): 3'-Phosphoadenylyl sulfate + Dermatan 4-sulfate <=> Adenosine 3',5'-bisphosphate + Dermatan 4,6-sulfate
